PathWhiz transport with no transporter recorded (Mus musculus)

PE(20:1(11Z)/22:2(13Z,16Z)): Endoplasmic Reticulum Membrane => Mitochondrial membrane
PC(20:1(11Z)/22:2(13Z,16Z)): Endoplasmic Reticulum Membrane <=> Mitochondrial membrane
PE(20:1(11Z)/22:4(7Z,10Z,13Z,16Z)): Mitochondrial Inner Membrane => Mitochondrial membrane
PE(20:1(11Z)/22:4(7Z,10Z,13Z,16Z)): Endoplasmic Reticulum Membrane => Mitochondrial membrane
PC(20:1(11Z)/22:4(7Z,10Z,13Z,16Z)): Endoplasmic Reticulum Membrane <=> Mitochondrial membrane
PE(20:1(11Z)/22:5(4Z,7Z,10Z,13Z,16Z)): Mitochondrial Inner Membrane => Mitochondrial membrane
PE(20:1(11Z)/22:5(4Z,7Z,10Z,13Z,16Z)): Endoplasmic Reticulum Membrane => Mitochondrial membrane
PC(20:1(11Z)/22:5(4Z,7Z,10Z,13Z,16Z)): Endoplasmic Reticulum Membrane <=> Mitochondrial membrane
PE(20:1(11Z)/22:5(7Z,10Z,13Z,16Z,19Z)): Mitochondrial Inner Membrane => Mitochondrial membrane
PE(20:1(11Z)/22:5(7Z,10Z,13Z,16Z,19Z)): Endoplasmic Reticulum Membrane => Mitochondrial membrane
PC(20:1(11Z)/22:5(7Z,10Z,13Z,16Z,19Z)): Endoplasmic Reticulum Membrane <=> Mitochondrial membrane
PE(20:1(11Z)/22:6(4Z,7Z,10Z,13Z,16Z,19Z)): Mitochondrial Inner Membrane => Mitochondrial membrane
PE(20:1(11Z)/22:6(4Z,7Z,10Z,13Z,16Z,19Z)): Endoplasmic Reticulum Membrane => Mitochondrial membrane
PC(20:1(11Z)/22:6(4Z,7Z,10Z,13Z,16Z,19Z)): Endoplasmic Reticulum Membrane <=> Mitochondrial membrane
PE(20:1(11Z)/24:0): Mitochondrial Inner Membrane => Mitochondrial membrane
PE(20:1(11Z)/24:0): Endoplasmic Reticulum Membrane => Mitochondrial membrane
PC(20:1(11Z)/24:0): Endoplasmic Reticulum Membrane <=> Mitochondrial membrane
PE(20:1(11Z)/24:1(15Z)): Mitochondrial Inner Membrane => Mitochondrial membrane
PE(20:1(11Z)/24:1(15Z)): Endoplasmic Reticulum Membrane => Mitochondrial membrane
PC(20:1(11Z)/24:1(15Z)): Endoplasmic Reticulum Membrane <=> Mitochondrial membrane
PE(20:2(11Z,14Z)/20:2(11Z,14Z)): Mitochondrial Inner Membrane => Mitochondrial membrane
PE(20:2(11Z,14Z)/20:2(11Z,14Z)): Endoplasmic Reticulum Membrane => Mitochondrial membrane
PC(20:2(11Z,14Z)/20:2(11Z,14Z)): Endoplasmic Reticulum Membrane <=> Mitochondrial membrane
PE(20:2(11Z,14Z)/20:3(5Z,8Z,11Z)): Mitochondrial Inner Membrane => Mitochondrial membrane
PE(20:2(11Z,14Z)/20:3(5Z,8Z,11Z)): Endoplasmic Reticulum Membrane => Mitochondrial membrane
PC(20:2(11Z,14Z)/20:3(5Z,8Z,11Z)): Endoplasmic Reticulum Membrane <=> Mitochondrial membrane
PE(20:2(11Z,14Z)/20:3(8Z,11Z,14Z)): Mitochondrial Inner Membrane => Mitochondrial membrane
PE(20:2(11Z,14Z)/20:3(8Z,11Z,14Z)): Endoplasmic Reticulum Membrane => Mitochondrial membrane
PC(20:2(11Z,14Z)/20:3(8Z,11Z,14Z)): Endoplasmic Reticulum Membrane <=> Mitochondrial membrane
PE(20:2(11Z,14Z)/20:4(5Z,8Z,11Z,14Z)): Mitochondrial Inner Membrane => Mitochondrial membrane
PE(20:2(11Z,14Z)/20:4(5Z,8Z,11Z,14Z)): Endoplasmic Reticulum Membrane => Mitochondrial membrane
PC(20:2(11Z,14Z)/20:4(5Z,8Z,11Z,14Z)): Endoplasmic Reticulum Membrane <=> Mitochondrial membrane
PE(20:2(11Z,14Z)/20:4(8Z,11Z,14Z,17Z)): Mitochondrial Inner Membrane => Mitochondrial membrane
PE(20:2(11Z,14Z)/20:4(8Z,11Z,14Z,17Z)): Endoplasmic Reticulum Membrane => Mitochondrial membrane
PC(20:2(11Z,14Z)/20:4(8Z,11Z,14Z,17Z)): Endoplasmic Reticulum Membrane <=> Mitochondrial membrane
PE(20:2(11Z,14Z)/20:5(5Z,8Z,11Z,14Z,17Z)): Mitochondrial Inner Membrane => Mitochondrial membrane
PE(20:2(11Z,14Z)/20:5(5Z,8Z,11Z,14Z,17Z)): Endoplasmic Reticulum Membrane => Mitochondrial membrane
PC(20:2(11Z,14Z)/20:5(5Z,8Z,11Z,14Z,17Z)): Endoplasmic Reticulum Membrane <=> Mitochondrial membrane
PE(20:2(11Z,14Z)/22:0): Mitochondrial Inner Membrane => Mitochondrial membrane
PE(20:2(11Z,14Z)/22:0): Endoplasmic Reticulum Membrane => Mitochondrial membrane
PC(20:2(11Z,14Z)/22:0): Endoplasmic Reticulum Membrane <=> Mitochondrial membrane
PE(20:2(11Z,14Z)/22:1(13Z)): Mitochondrial Inner Membrane => Mitochondrial membrane
PE(20:2(11Z,14Z)/22:1(13Z)): Endoplasmic Reticulum Membrane => Mitochondrial membrane
PC(20:2(11Z,14Z)/22:1(13Z)): Endoplasmic Reticulum Membrane <=> Mitochondrial membrane
PE(20:2(11Z,14Z)/22:2(13Z,16Z)): Mitochondrial Inner Membrane => Mitochondrial membrane
PE(20:2(11Z,14Z)/22:2(13Z,16Z)): Endoplasmic Reticulum Membrane => Mitochondrial membrane
PC(20:2(11Z,14Z)/22:2(13Z,16Z)): Endoplasmic Reticulum Membrane <=> Mitochondrial membrane
PE(20:2(11Z,14Z)/22:4(7Z,10Z,13Z,16Z)): Mitochondrial Inner Membrane => Mitochondrial membrane
PE(20:2(11Z,14Z)/22:4(7Z,10Z,13Z,16Z)): Endoplasmic Reticulum Membrane => Mitochondrial membrane
PC(20:2(11Z,14Z)/22:4(7Z,10Z,13Z,16Z)): Endoplasmic Reticulum Membrane <=> Mitochondrial membrane
PE(20:2(11Z,14Z)/22:5(4Z,7Z,10Z,13Z,16Z)): Mitochondrial Inner Membrane => Mitochondrial membrane
PE(20:2(11Z,14Z)/22:5(4Z,7Z,10Z,13Z,16Z)): Endoplasmic Reticulum Membrane => Mitochondrial membrane
PC(20:2(11Z,14Z)/22:5(4Z,7Z,10Z,13Z,16Z)): Endoplasmic Reticulum Membrane <=> Mitochondrial membrane
PE(20:2(11Z,14Z)/22:5(7Z,10Z,13Z,16Z,19Z)): Mitochondrial Inner Membrane => Mitochondrial membrane
PE(20:2(11Z,14Z)/22:5(7Z,10Z,13Z,16Z,19Z)): Endoplasmic Reticulum Membrane => Mitochondrial membrane
PC(20:2(11Z,14Z)/22:5(7Z,10Z,13Z,16Z,19Z)): Endoplasmic Reticulum Membrane <=> Mitochondrial membrane
PE(20:2(11Z,14Z)/22:6(4Z,7Z,10Z,13Z,16Z,19Z)): Mitochondrial Inner Membrane => Mitochondrial membrane
PE(20:2(11Z,14Z)/22:6(4Z,7Z,10Z,13Z,16Z,19Z)): Endoplasmic Reticulum Membrane => Mitochondrial membrane
PC(20:2(11Z,14Z)/22:6(4Z,7Z,10Z,13Z,16Z,19Z)): Endoplasmic Reticulum Membrane <=> Mitochondrial membrane
PE(20:2(11Z,14Z)/24:0): Mitochondrial Inner Membrane => Mitochondrial membrane
PE(20:2(11Z,14Z)/24:0): Endoplasmic Reticulum Membrane => Mitochondrial membrane
PC(20:2(11Z,14Z)/24:0): Endoplasmic Reticulum Membrane <=> Mitochondrial membrane
PE(20:2(11Z,14Z)/24:1(15Z)): Mitochondrial Inner Membrane => Mitochondrial membrane
PE(20:2(11Z,14Z)/24:1(15Z)): Endoplasmic Reticulum Membrane => Mitochondrial membrane
PC(20:2(11Z,14Z)/24:1(15Z)): Endoplasmic Reticulum Membrane <=> Mitochondrial membrane
PE(20:3(5Z,8Z,11Z)/20:3(5Z,8Z,11Z)): Mitochondrial Inner Membrane => Mitochondrial membrane
PE(20:3(5Z,8Z,11Z)/20:3(5Z,8Z,11Z)): Endoplasmic Reticulum Membrane => Mitochondrial membrane
PC(20:3(5Z,8Z,11Z)/20:3(5Z,8Z,11Z)): Endoplasmic Reticulum Membrane <=> Mitochondrial membrane
PE(20:3(5Z,8Z,11Z)/20:3(8Z,11Z,14Z)): Mitochondrial Inner Membrane => Mitochondrial membrane
PE(20:3(5Z,8Z,11Z)/20:3(8Z,11Z,14Z)): Endoplasmic Reticulum Membrane => Mitochondrial membrane
PC(20:3(5Z,8Z,11Z)/20:3(8Z,11Z,14Z)): Endoplasmic Reticulum Membrane <=> Mitochondrial membrane
PE(20:3(5Z,8Z,11Z)/20:4(5Z,8Z,11Z,14Z)): Mitochondrial Inner Membrane => Mitochondrial membrane
PE(20:3(5Z,8Z,11Z)/20:4(5Z,8Z,11Z,14Z)): Endoplasmic Reticulum Membrane => Mitochondrial membrane
PC(20:3(5Z,8Z,11Z)/20:4(5Z,8Z,11Z,14Z)): Endoplasmic Reticulum Membrane <=> Mitochondrial membrane
PE(20:3(5Z,8Z,11Z)/20:4(8Z,11Z,14Z,17Z)): Mitochondrial Inner Membrane => Mitochondrial membrane
PE(20:3(5Z,8Z,11Z)/20:4(8Z,11Z,14Z,17Z)): Endoplasmic Reticulum Membrane => Mitochondrial membrane
PC(20:3(5Z,8Z,11Z)/20:4(8Z,11Z,14Z,17Z)): Endoplasmic Reticulum Membrane <=> Mitochondrial membrane
PE(20:3(5Z,8Z,11Z)/20:5(5Z,8Z,11Z,14Z,17Z)): Mitochondrial Inner Membrane => Mitochondrial membrane
PE(20:3(5Z,8Z,11Z)/20:5(5Z,8Z,11Z,14Z,17Z)): Endoplasmic Reticulum Membrane => Mitochondrial membrane
PC(20:3(5Z,8Z,11Z)/20:5(5Z,8Z,11Z,14Z,17Z)): Endoplasmic Reticulum Membrane <=> Mitochondrial membrane
PE(20:3(5Z,8Z,11Z)/22:0): Mitochondrial Inner Membrane => Mitochondrial membrane
PE(20:3(5Z,8Z,11Z)/22:0): Endoplasmic Reticulum Membrane => Mitochondrial membrane
PC(20:3(5Z,8Z,11Z)/22:0): Endoplasmic Reticulum Membrane <=> Mitochondrial membrane
PE(20:3(5Z,8Z,11Z)/22:1(13Z)): Mitochondrial Inner Membrane => Mitochondrial membrane
PE(20:3(5Z,8Z,11Z)/22:1(13Z)): Endoplasmic Reticulum Membrane => Mitochondrial membrane
PC(20:3(5Z,8Z,11Z)/22:1(13Z)): Endoplasmic Reticulum Membrane <=> Mitochondrial membrane
PE(20:3(5Z,8Z,11Z)/22:2(13Z,16Z)): Mitochondrial Inner Membrane => Mitochondrial membrane
PE(20:3(5Z,8Z,11Z)/22:2(13Z,16Z)): Endoplasmic Reticulum Membrane => Mitochondrial membrane
PC(20:3(5Z,8Z,11Z)/22:2(13Z,16Z)): Endoplasmic Reticulum Membrane <=> Mitochondrial membrane
PE(20:3(5Z,8Z,11Z)/22:4(7Z,10Z,13Z,16Z)): Mitochondrial Inner Membrane => Mitochondrial membrane
PE(20:3(5Z,8Z,11Z)/22:4(7Z,10Z,13Z,16Z)): Endoplasmic Reticulum Membrane => Mitochondrial membrane
PC(20:3(5Z,8Z,11Z)/22:4(7Z,10Z,13Z,16Z)): Endoplasmic Reticulum Membrane <=> Mitochondrial membrane
PE(20:3(5Z,8Z,11Z)/22:5(4Z,7Z,10Z,13Z,16Z)): Mitochondrial Inner Membrane => Mitochondrial membrane
PE(20:3(5Z,8Z,11Z)/22:5(4Z,7Z,10Z,13Z,16Z)): Endoplasmic Reticulum Membrane => Mitochondrial membrane
PC(20:3(5Z,8Z,11Z)/22:5(4Z,7Z,10Z,13Z,16Z)): Endoplasmic Reticulum Membrane <=> Mitochondrial membrane
PE(20:3(5Z,8Z,11Z)/22:5(7Z,10Z,13Z,16Z,19Z)): Mitochondrial Inner Membrane => Mitochondrial membrane